Tyrosine metabolism in Zymomonas mobilis
Subsystem of Zymomonas mobilis ZM4 (BioModels BIOMD0000001088), a genome-scale metabolic model of Zymomonas mobilis. It holds 4 reactions and 6 genes.
The model assigns no subsystems; reactions are grouped by the KEGG pathway of their KEGG reaction, so a group may be only a fragment of its pathway.

- H2O;Water + NAD+; NAD; Nicotinamide adenine dinucleotide; DPN; Diphosphopyridine nucleotide; Nadide; beta-NAD+ + Succinate semialdehyde; Succinic semialdehyde; 4-Oxobutanoate -> NADH; DPNH; Reduced nicotinamide adenine dinucleotide + Succinate; Succinic acid; Butanedionic acid; Ethylenesuccinic acid + 2 H+;Hydron in the cytoplasm. succinate-semialdehyde dehydrogenase [NAD(P)+] (EC 1.2.1.16), encoded by Q5NLN2.
- NAD+; NAD; Nicotinamide adenine dinucleotide; DPN; Diphosphopyridine nucleotide; Nadide; beta-NAD+ + 3,4-Dihydroxyphenylethyleneglycol <-> NADH; DPNH; Reduced nicotinamide adenine dinucleotide + H+;Hydron + 3,4-Dihydroxymandelaldehyde; 3,4-Dihydroxyphenylglycolaldehyde in the cytoplasm. alcohol dehydrogenase (EC 1.1.1.1), encoded by (P20368 and P0DJA2) or Q5NLR4.
- H2O;Water + NADP+; NADP; Nicotinamide adenine dinucleotide phosphate; beta-Nicotinamide adenine dinucleotide phosphate; TPN; Triphosphopyridine nucleotide; beta-NADP+ + Succinate semialdehyde; Succinic semialdehyde; 4-Oxobutanoate -> NADPH; TPNH; Reduced nicotinamide adenine dinucleotide phosphate + Succinate; Succinic acid; Butanedionic acid; Ethylenesuccinic acid + 2 H+;Hydron in the cytoplasm. succinate-semialdehyde dehydrogenase [NAD(P)+] or succinate-semialdehyde dehydrogenase (NADP+) (EC 1.2.1.16, 1.2.1.79), encoded by Q5NLN2.
- 2-Oxoglutarate; Oxoglutaric acid; 2-Ketoglutaric acid; alpha-Ketoglutaric acid + L-Tyrosine; (S)-3-(p-Hydroxyphenyl)alanine; (S)-2-Amino-3-(p-hydroxyphenyl)propionic acid; Tyrosine <-> L-Glutamate; L-Glutamic acid; L-Glutaminic acid; Glutamate + 3-(4-Hydroxyphenyl)pyruvate; 4-Hydroxyphenylpyruvate; p-Hydroxyphenylpyruvic acid in the cytoplasm. aspartate aminotransferase  or aromatic-amino-acid transaminase (EC 2.6.1.1, 2.6.1.57), encoded by Q5NQN8 or Q5NNZ9.